Caption: The ubiquitin dependent degradation system in Ponkan mandarin 1 day after infection with X. fastidiosa. Activation of the auxin pathway in Ponkan mandarin after infection with the bacteria. Signaling of this hormone happens when, at high auxin concentrations, the transcription factor Aux /IAA9 is sent to ubiquitin dependent degradation, which leads to degradation of this factor, allowing the release of auxin responsive factors (ARFs) from the complex. Log2 fold change of gene expression (X. fastidiosa versus mock-inoculated control) was analyzed by MapMan. Blue squares represent upregulated genes, red squares represent downregulated genes and grey circles represent not differentially regulated genes. The color saturation indicates fold change >0.8 and < -0.8. Aux /IAA9, transcription factor Auxin/Indole-3 acetic acid 9; DUB, Deubiquitinating enzyme; E1, Ubiquitin-activating enzymes; UBA1, ubiquitin-activating enzyme E1; E2, Ubiquitin-conjugating enzymes; UBC2, ubiquitin-conjugating enzyme E2; RING, C3HC4 RING-domain-containing ubiquitin E3 ligase; HECT, HECT type E3; APC, anaphase-promoting complex; E3, Ubiquitin ligases; Cullin, SKP, FBOX and RBX, subunit of the E3 ligase; ARF, auxin responsive factors.
Paper: RNA-Seq analysis of Citrus reticulata in the early stages of Xylella fastidiosa infection reveals auxin-related genes as a defense response. Carolina M Rodrigues, et al. BMC Genomics. 2013;14:676-676. PMC3852278, F4
Pathway figure: The ubiquitin dependent degradation system in Ponkan mandarin 1 day after infection with X
